TAC3: innate immunity interactions
Curated in InnateDB. Organism: Homo sapiens.

- SNX1 interacts with TAC3 (physical association). pull down, PMID 15452121
- TAC3 interacts with GPRASP1 (physical association). pull down, PMID 15452121
- TAC3 interacts with IKBKAP (physical association). two hybrid, PMID 16169070